# omzirafenib
Type: synthetic organic

Targets:
1. B-Raf proto-oncogene, serine/threonine kinase [BRAF] (inhibitor, inhibition; pIC50 7.9; human; PMID 33910927)